Reaction: Diphthine-methyl-ester-EF2 (MNXM1100994) + 4 S-adenosyl-L-homocysteine (MNXM1102167) = 4 S-adenosyl-L-methionine (MNXM1363767) + 2-(3-amino-3-carboxypropyl)-L-histidine (MNXM3804)
Not balanced or not checked.

The same reaction in each source database:
- ModelSEED: 4 S-Adenosyl-L-methionine + 2-(3-Carboxy-3-aminopropyl)-L-histidine = 4 S-Adenosyl-homocysteine + 3 H+ + Diphthine-methyl-ester-EF2

Names: diphthine methyl ester synthase
EC numbers: 2.1.1.314 (diphthine methyl ester synthase)
Source identifiers: ModelSEED rxn46358
MetaNetX MNXR186829
